superpathway of menaquinol-12 biosynthesis

Organisms with evidence: Arabidopsis thaliana, Pseudomonas aeruginosa, Vibrio cholerae, Bacillus subtilis, Escherichia coli str. K-12 substr. MG1655, Yersinia enterocolitica, Catharanthus roseus, Enterococcus faecalis, Synechocystis sp. PCC 6803, Mycobacterium tuberculosis H37Rv
Source: MetaCyc
The source copy stores no step order; order and directions below are inferred from shared metabolites.

Steps:
1. chorismate <=> isochorismate (EC 5.4.4.2; ISOCHORSYN-RXN)
   enzyme: isochorismate synthase [Arabidopsis thaliana], encoded by ICS1 (At1g74710); located in chloroplast
   enzyme: isochorismate synthase [Pseudomonas aeruginosa], encoded by pchA (PA4231)
   enzyme: vibriobactin-specific isochorismate synthase [Vibrio cholerae], encoded by vibC (VC_0773)
   enzyme: isochorismate synthase [Bacillus subtilis], encoded by menF (BSU30830), dhbC (BSU31990)
   enzyme: isochorismate synthase, gene not recorded; cofactors: Mg2+
   enzyme: isochorismate synthase [Escherichia coli], encoded by entC (b0593); cofactors: Mg2+
   enzyme: isochorismate synthase [Escherichia coli], encoded by menF (b2265); cofactors: Mg2+; inhibited by N-ethylmaleimide, 2-mercaptoethanol, L-dithiothreitol; located in cytosol
   enzyme: isochorismate synthase [Yersinia enterocolitica], encoded by irp9 (Q9X9I8)
   enzyme: isochorismate synthase [Catharanthus roseus], encoded by ICS
2. H+ + isochorismate + 2-oxoglutarate => 2-succinyl-5-enolpyruvoyl-6-hydroxy-3-cyclohexene-1-carboxylate + CO2 (EC 2.2.1.9; 2.5.1.64-RXN)
   enzyme: 2-succinyl-6-hydroxy-2,4-cyclohexadiene-1-carboxylate synthase, gene not recorded (protein PHYLLO [multifunctional])
   enzyme: 2-succinyl-5-enolpyruvyl-6-hydroxy-3-cyclohexene-1-carboxylate synthase [Bacillus subtilis], encoded by menD (BSU30820)
   enzyme: 2-succinyl-5-enolpyruvyl-6-hydroxy-3-cyclohexene-1-carboxylate synthase, gene not recorded; cofactors: thiamine diphosphate, Mn2+
   enzyme: 2-succinyl-5-enolpyruvyl-6-hydroxy-3-cyclohexene-1-carboxylate synthase [Escherichia coli], encoded by menD (b2264); cofactors: thiamine diphosphate, Mg2+, Mn2+; inhibited by tetrahydrothiamine diphosphate
   enzyme: 2-succinyl-5-enolpyruvyl-6-hydroxy-3-cyclohexene-1-carboxylate synthase [Enterococcus faecalis], encoded by menD (EF_0448)
   enzyme: 2-succinyl-5-enolpyruvyl-6-hydroxy-3-cyclohexene-1-carboxylate synthase [Synechocystis sp. PCC 6803], encoded by menD (sll0603)
   enzyme: 2-succinyl-5-enolpyruvyl-6-hydroxy-3-cyclohexene-1-carboxylate synthase [Arabidopsis thaliana], encoded by PHYLLO; located in chloroplast
3. 2-succinyl-5-enolpyruvoyl-6-hydroxy-3-cyclohexene-1-carboxylate => (1R,6R)-6-hydroxy-2-succinylcyclohexa-2,4-diene-1-carboxylate + pyruvate (EC 4.2.99.20; RXN-9310)
   enzyme: (1R,6R)-2-succinyl-6-hydroxy-2,4-cyclohexadiene-1-carboxylate synthase [Escherichia coli], encoded by menH (b2263); located in cytosol
   enzyme: (1R,6R)-2-succinyl-6-hydroxy-2,4-cyclohexadiene-1-carboxylate synthase, gene not recorded (protein PHYLLO [multifunctional])
   enzyme: (1R,6R)-2-succinyl-6-hydroxy-2,4-cyclohexadiene-1-carboxylate synthase [Arabidopsis thaliana], encoded by PHYLLO; located in chloroplast
4. (1R,6R)-6-hydroxy-2-succinylcyclohexa-2,4-diene-1-carboxylate => 2-succinylbenzoate + H2O (EC 4.2.1.113; O-SUCCINYLBENZOATE-COA-SYN-RXN)
   enzyme: o-succinylbenzoate synthase, gene not recorded (protein PHYLLO [multifunctional])
   enzyme: o-succinylbenzoate synthase [Escherichia coli], encoded by menC (b2261); cofactors: Mg2+; located in cytosol
   enzyme: O-succinylbenzoate synthase, gene not recorded; cofactors: thiamine diphosphate, Mn2+
   enzyme: o-succinylbenzoate synthase [Bacillus subtilis], encoded by menC (BSU30780)
   enzyme: o-succinylbenzoate synthase [Arabidopsis thaliana], encoded by PHYLLO; located in chloroplast
5. 2-succinylbenzoate + coenzyme A + ATP => 4-(2'-carboxyphenyl)-4-oxobutyryl-CoA + AMP + diphosphate (EC 6.2.1.26; O-SUCCINYLBENZOATE-COA-LIG-RXN)
   enzyme: 2-succinylbenzoate--CoA ligase [Enterococcus faecalis], encoded by menE (EF_0446)
   enzyme: o-succinylbenzoate--CoA ligase [Synechocystis sp. PCC 6803], encoded by menE (Q55182)
   enzyme: 2-succinylbenzoate--CoA ligase [Bacillus subtilis], encoded by menE (BSU30790)
   enzyme: o-succinylbenzoate—CoA ligase [Escherichia coli], encoded by menE (b2260); cofactors: Mg2+; inhibited by Fe2+, Hg2+, diethylpyrocarbonate; located in cytosol
6. H+ + 4-(2'-carboxyphenyl)-4-oxobutyryl-CoA => 1,4-dihydroxy-2-naphthoyl-CoA + H2O (EC 4.1.3.36; NAPHTHOATE-SYN-RXN)
   enzyme: naphthoyl-CoA synthase [Bacillus subtilis], encoded by menB (BSU30800)
   enzyme: 1,4-dihydroxy-2-naphthoyl-CoA synthase [Escherichia coli], encoded by menB (b2262); cofactors: hydrogencarbonate; inhibited by 1,4-dihydroxy-2-naphthoyl-CoA (competitive), nitrate (competitive); located in cytosol
   enzyme: naphthoyl-CoA synthase [Synechocystis sp. PCC 6803], encoded by menB (P73495)
   enzyme: naphthoyl-CoA synthase [Mycobacterium tuberculosis], encoded by menB (Rv0548c)
7. 1,4-dihydroxy-2-naphthoyl-CoA + H2O => H+ + 1,4-dihydroxy-2-naphthoate + coenzyme A (EC 3.1.2.28; RXN-9311)
   enzyme: 1,4-dihydroxy-2-naphthoyl-CoA thioesterase, gene not recorded (protein DHNA-CoA thioesterase)
   enzyme: 1,4-dihydroxy-2-naphthoyl-CoA thiolesterase, gene not recorded (protein PHYLLO [multifunctional])
   enzyme: 1,4-dihydroxy-2-naphthoyl-CoA hydrolase [Synechocystis sp. PCC 6803], encoded by slr0204
   enzyme: 1,4-dihydroxy-2-naphthoyl-CoA thioesterase [Arabidopsis thaliana], encoded by DHNAT2 (At5g48950); located in peroxisome
   enzyme: 1,4-dihydroxy-2-naphthoyl-CoA hydrolase [Escherichia coli], encoded by menI (b1686); located in cytosol
   enzyme: 1,4-dihydroxy-2-naphthoyl-CoA hydrolase [Arabidopsis thaliana], encoded by DHNAT1; located in peroxisome
   enzyme: 1,4-dihydroxy-2-naphthoyl-CoA hydrolase [Arabidopsis thaliana], encoded by PHYLLO; located in chloroplast
8. (2E,6E)-farnesyl diphosphate + 9 isopentenyl diphosphate => all-trans-dodecaprenyl diphosphate + 9 diphosphate (EC 2.5.1.-; RXN-9139)
   enzyme: trans-undecaprenyltranstransferase, gene not recorded
9. all-trans-dodecaprenyl diphosphate + 1,4-dihydroxy-2-naphthoate + H+ => demethylmenaquinol-12 + diphosphate + CO2 (EC 2.5.1.74; RXN-9360)
   no enzyme is linked to this step in the database
   follows step 7
10. S-adenosyl-L-methionine + demethylmenaquinol-12 => menaquinol-12 + S-adenosyl-L-homocysteine + H+ (EC 2.1.1.163; RXN-9363)
   no enzyme is linked to this step in the database

Genes (18): ICS1, pchA, vibC, menF, entC, dhbC, irp9, ICS, menD, PHYLLO, menH, menC, menE, menB, slr0204, DHNAT2, menI, DHNAT1

Identifier: PWY-5898
Synonyms: vitamin K2 biosynthesis; superpathway of menaquinone-12 biosynthesis
Pathway class: Menaquinol Biosynthesis
Sub-pathways: 2-carboxy-1,4-naphthoquinol biosynthesis; menaquinol-12 biosynthesis
Expected taxonomic range: Microbacteriaceae; Prevotellaceae
Key reactions: o-succinylbenzoate-CoA ligase
